RHEA:15825: microsomal epoxide hydrolase

Enzyme classification: EC 3.3.2.9, microsomal epoxide hydrolase
Equation: AZD1979 + H2O = AZD1979 oxetane hydrolysis product + H(+)
Left side:
- AZD1979 [AZD1979(1+)]: CHEBI:138980; formula C25H27N4O5, charge 1; SMILES COc1ccc(-c2nnc(C(=O)N3CC(Oc4ccc(C[NH+]5CC6(COC6)C5)cc4)C3)o2)cc1
- H2O [water]: CHEBI:15377; formula H2O, charge 0; SMILES O
Right side:
- AZD1979 oxetane hydrolysis product: CHEBI:139019; formula C25H28N4O6, charge 0; SMILES COc1ccc(-c2nnc(C(=O)N3CC(Oc4ccc(CN5CC(CO)(CO)C5)cc4)C3)o2)cc1
- H(+) [hydron]: CHEBI:15378; formula H, charge 1; SMILES [H+]
Reaction SMILES (left to right): COC1=CC=C(C2=NN=C(C(=O)N3CC(OC4=CC=C(C[NH+]5CC6(COC6)C5)C=C4)C3)O2)C=C1.[H]O[H]>>COC1=CC=C(C2=NN=C(C(=O)N3CC(OC4=CC=C(CN5CC(CO)(CO)C5)C=C4)C3)O2)C=C1.[H+]
Status: approved, chemically balanced.
Cross-references: MetaCyc RXN-18936

Literature: PMID:28600384
